Organism: Homo sapiens
Source: CollecTRI2
Regulator class: DNA-binding transcription factor
Content: signed links from curated resources and from text mining of abstracts (ExTRI2); counts in brackets are statements of an increase or a decrease

Activated targets (5):
- ADD1 (adducin 1): ExTRI2 (4 up, 0 down); PMID 26279304, 31399647, 37647209, 28368404, 28628114
- NANOG (Nanog homeobox): ExTRI2, SIGNOR (2 up, 0 down); PMID 24550733
- SHH (sonic hedgehog signaling molecule): ExTRI2; PMID 32929330
- CCND1 (cyclin D1): ExTRI2 (3 up, 0 down); PMID 26279304, 31399647, 37647209, 28628114, 28368404
- POU5F1 (POU class 5 homeobox 1): ExTRI2, SIGNOR (2 up, 0 down); PMID 24550733

Repressed targets (3):
- TP53 (tumor protein p53): ExTRI2; PMID 26279304, 28628114, 28368404
- PIM3 (Pim-3 proto-oncogene, serine/threonine kinase): ExTRI2; PMID 32576196
- MYC (MYC proto-oncogene, bHLH transcription factor): ExTRI2 (0 up, 3 down); PMID 30258097

Targets with no sign in the literature, given a positive sign by the database's default rules (1):
- HSPB1 (heat shock protein family B (small) member 1): ExTRI2; PMID 32576196

Regulator: ZNF322 (zinc finger protein 322)
